G cgb00051 in Corynebacterium glutamicum ATCC 13032
Subsystem of iCBG21FR (BioModels MODEL2102050001), a genome-scale metabolic model of Corynebacterium glutamicum ATCC 13032. It holds 14 reactions and 17 genes.

- 5-amino-1-(5-phospho-D-ribosyl)imidazole + CO2 <=> 5-amino-1-(5-phospho-D-ribosyl)imidazole-4-carboxylate + H+ in the cytosol. Phosphoribosylaminoimidazole carboxylase (EC 4.1.1.21), encoded by lcl_NC_006958_1_prot_WP_003858249_1_691 or (lcl_NC_006958_1_prot_WP_003858249_1_691 and lcl_NC_006958_1_prot_WP_011265608_1_688) or (lcl_NC_006958_1_prot_WP_003863574_1_721 and lcl_NC_006958_1_prot_WP_011265608_1_688).
- Phosphoenolpyruvate [cytosol] + D-Fructose [extracellular space] => Pyruvate [cytosol] + D-Fructose 1-phosphate [cytosol]. D-fructose transport via PEP:Pyr PTS, encoded by lcl_NC_006958_1_prot_WP_011014763_1_1832 or lcl_NC_006958_1_prot_WP_011014766_1_1835 or (lcl_NC_006958_1_prot_WP_011014763_1_1832 and lcl_NC_006958_1_prot_WP_011014766_1_1835).
- ATP + D-Fructose 1-phosphate => D-Fructose 1,6-bisphosphate + H+ + ADP in the cytosol. Fructose-1-phosphate kinase (EC 2.7.1.56), encoded by lcl_NC_006958_1_prot_WP_011014765_1_1834.
- D-Fructose 1,6-bisphosphate <=> Glyceraldehyde 3-phosphate + Dihydroxyacetone phosphate in the cytosol. Fructose-bisphosphate aldolase (EC 4.1.2.13), encoded by lcl_NC_006958_1_prot_WP_011015363_1_2644.
- Dihydroxyacetone phosphate <=> Glyceraldehyde 3-phosphate in the cytosol. Triose-phosphate isomerase (EC 5.3.1.1), encoded by lcl_NC_006958_1_prot_WP_011014466_1_1541.
- H2O + D-Fructose 1,6-bisphosphate => D-Fructose 6-phosphate + Phosphate in the cytosol. Fructose-bisphosphatase (EC 3.1.3.11), encoded by lcl_NC_006958_1_prot_WP_003856830_1_987 or lcl_NC_006958_1_prot_WP_011013898_1_776.
- D-Mannose 6-phosphate <=> D-Fructose 6-phosphate in the cytosol. Mannose-6-phosphate isomerase (EC 5.3.1.8), encoded by lcl_NC_006958_1_prot_WP_011013865_1_723.
- D-Fructose 6-phosphate + ATP => D-Fructose 1,6-bisphosphate + H+ + ADP in the cytosol. Phosphofructokinase (EC 2.7.1.11), encoded by lcl_NC_006958_1_prot_WP_011014765_1_1834 or lcl_NC_006958_1_prot_WP_011265707_1_1214.
- Phosphoenolpyruvate [cytosol] + D-Fructose [periplasm] => Pyruvate [cytosol] + D-Fructose 1-phosphate [cytosol]. D-fructose transport via PEP:Pyr PTS (periplasm), encoded by lcl_NC_006958_1_prot_WP_011014766_1_1835.
- GTP + H+ + D-Mannose 1-phosphate => GDP-D-mannose + Diphosphate in the cytosol. Mannose 1 phosphate guanylyltransferase (EC 2.7.7.13), encoded by lcl_NC_006958_1_prot_WP_011013863_1_717.
- GDP + H+ + D-Mannose 1-phosphate => GDP-D-mannose + Phosphate in the cytosol. Mannose-1-phosphate guanylyltransferase (GDP) (EC 2.7.7.22), encoded by lcl_NC_006958_1_prot_WP_011013863_1_717.
- D-Mannonate + NAD+ <=> NADH + H+ + D-Fructuronate in the cytosol. Mannonate oxidoreductase (EC 1.1.1.57), encoded by lcl_NC_006958_1_prot_WP_011013396_1_110.
- D-Mannose 1-phosphate <=> D-Mannose 6-phosphate in the cytosol. Phosphomannomutase (EC 5.4.2.8), encoded by lcl_NC_006958_1_prot_WP_003858287_1_663 or lcl_NC_006958_1_prot_WP_003863574_1_721 or lcl_NC_006958_1_prot_WP_011013744_1_562.
- Alpha-D-Ribose 5-phosphate <=> D-Ribulose 5-phosphate in the cytosol. Ribose-5-phosphate isomerase (EC 5.3.1.6), encoded by lcl_NC_006958_1_prot_WP_003859211_1_2302.